3-oxo-delta4,6-cholyl-CoA (cpd22042) in ModelSEED biochemistry

formula C45H64N7O19P3S, charge -4, mass 1135.0; SMILES C[C@H](CCC(=O)SCCNC(=O)CCNC(=O)[C@H](O)C(C)(C)COP(=O)([O-])OP(=O)([O-])OC[C@H]1O[C@@H](n2cnc3c(N)ncnc32)[C@H](O)[C@@H]1OP(=O)([O-])[O-])[C@H]1CC[C@H]2[C@@H]3C=CC4=CC(=O)CC[C@]4(C)[C@H]3C[C@H](O)[C@]12C; InChIKey XXRCPHNWDYEHBJ-UCJRQDITSA-J

Synonyms: 12alpha-hydroxy-3-oxochol-4,6-dien-24-oyl-CoA; 3-oxo-delta4,6-choloyl-CoA

MetaCyc 3-OXO-DELTA46-CHOLYL-COA

Formed in:
- 3-oxo-delta4-cholyl-CoA => H2O + 3-oxo-delta4,6-cholyl-CoA (rxn19214, EC 4.2.1.106)
Consumed in:
- NADH + H+ + 3-oxo-delta4,6-cholyl-CoA <=> NAD + 3-oxo-delta4-deoxycholyl-CoA (rxn19216)
- H2O + 3-oxo-delta4,6-cholyl-CoA => CoA + H+ + 12alpha-Hydroxy-3-oxochola-4,6-dienoate (rxn44326)